MNXR154317: Acyl-CoA: diacylglycerol acyltransferase (16:0/20:5(5Z,8Z,11Z,14Z,17Z)/18:3(6Z,9Z,12Z))

Reaction: 1,2-Diacyl-sn-glycerol(16:0/20:5(5Z,8Z,11Z,14Z,17Z)) + (6Z,9Z,12Z)-octadecatrienoyl-CoA = Triacylglycerol (16:0/20:5(5Z,8Z,11Z,14Z,17Z)/18:3(6Z,9Z,12Z)) + CoA
Not balanced or not checked.

The same reaction in each source database:
- BiGG ACOADAGAT_PALM_EPA_GLNA_c (Acyl-CoA: diacylglycerol acyltransferase (16:0/20:5(5Z,8Z,11Z,14Z,17Z)/18:3(6Z,9Z,12Z))): Coenzyme A + Triacylglycerol (16:0/20:5(5Z,8Z,11Z,14Z,17Z)/18:3(6Z,9Z,12Z)) = Gamma-linolenoyl-CoA + 1,2-Diacyl-sn-glycerol(16:0/20:5(5Z,8Z,11Z,14Z,17Z))
